EC 2.7.11.22: cyclin-dependent kinase (BRENDA) (part 3 of 23)

Protein (continued):
- CDK9 (P50750); Homo sapiens [Liu 2000, Fu 1999, Best 1995, Grana 1994a, Sabo 2008, Wang 2008a]
- CDKA-1 (P24100); Arabidopsis thaliana [Inze 1992, Ferreira 1991]
- CDKA-1 (P24100) (ecotype Columbia Col-0); Arabidopsis thaliana [Harashima 2007]
- CDKA-1 (P24100), CDKB1-1 (P25859); Arabidopsis thaliana [Imajuku 1992, Hirayama 1991, Salanoubat 2000]
- CdkB1;1 (Q8GVD7), CdkA;1 (Q8GVD8) (CdkB1;1 (Q8GVD7): CDKB1; Jerusalem artichoke; CdkA;1 (Q8GVD8): CDKA1; Jerusalem artichoke); Helianthus tuberosus [Freeman 2003]
- CDKC-2 (Q8W4P1); Arabidopsis thaliana [Cui 2007, Kitsios 2008]
- CDKL5 (O76039); Homo sapiens [Montini 1998]
- Cdkl5 (Q3UTQ8); Mus musculus [Oi 2017]
- CRK1 (P38973), CRK2 (P54665), CRK3 (P54666); Trypanosoma brucei brucei [Mottram 1995]
- CRK1 (Q06309); Leishmania mexicana [Mottram 1993]
- CRK2 (Q01917); Crithidia fasciculata [Brown 1992]
- CRK2 (Q07785); Plasmodium falciparum [Ross-Macdonald 1994]
- csk1 (P36615); Schizosaccharomyces pombe [Molz 1993]
- CTK1 (Q03957); Saccharomyces cerevisiae [Lee 1991]
- D2IGZ3, D2IGZ4, 100379321 (D2IGZ5), D2IGZ6, 100379322 (D2IGZ7), CDK2 (H6VMF4), CDK12 (H6VMF5), CDK12 (H6VMF6), CDC2L1 (H6VMF7), CDC2L1 (H6VMF9), O17507, O17508; Bombyx mori [Li 2016]
- IME2 (P32581); Saccharomyces cerevisiae [Rasmussen 1995, Yoshida 1990]
- KIN28 (P06242); Saccharomyces cerevisiae [Saiz 1996, Korsisaari 2000, Valay 1993, Simon 1986]
- Mak (P20793); Rattus norvegicus [Matsushime 1990]
- MAK (P20794); Homo sapiens [Matsushime 1990]
- Mak (Q04859); Mus musculus [Bladt 1993]
- MHK (P43294); Arabidopsis thaliana [Mayer 1999, Moran 1993]
- nim-1 (P48479); Neurospora crassa [Pu 1995b]
- nimA (P11837); Aspergillus nidulans [Osmani 1988, Pu 1995a, Pu 1995b]
- nimX (Q00646); Aspergillus nidulans [Osmani 1994]
- pef1 (O74456); Schizosaccharomyces pombe [Tanaka 2000]
- PHO85 (P17157); Saccharomyces cerevisiae [Kaffman 1994, Toh-e 1988, Uesono 1987, Zheng 2013]
- PHO85 (P17157), SGV1 (P23293), SSN3 (P39073); Saccharomyces cerevisiae [Bussey 1997]
- Pitslre (Q9VPC0); Drosophila melanogaster [Adams 2000]
- SGV1 (P23293); Saccharomyces cerevisiae [Irie 1991, Roemer 1994]
- srb10 (O13958); Schizosaccharomyces pombe [Watson 1998]
- srb10 (O13958), pef1 (O74456), cdc2 (P04551), csk1 (P36615); Schizosaccharomyces pombe [Wood 2002]

Reaction and mechanism:
- ATP + a [protein]-(L-serine/L-threonine) = ADP + a [protein]-(L-serine/L-threonine) phosphate (activation involves the activation loop, a polypeptide region outside the active site cleft, which is reversibly phosphorylated at a Thr residue, phosphorylation leads to enzyme inhibition); eukaryota [Adams Joseph 2003]
- ATP + a [protein]-(L-serine/L-threonine) = ADP + a [protein]-(L-serine/L-threonine) phosphate (active site amino acid sequences of PK5 and mrk); Plasmodium falciparum [Woodard 2003]
- ATP + a [protein]-(L-serine/L-threonine) = ADP + a [protein]-(L-serine/L-threonine) phosphate (catalytic aspartate residue); Homo sapiens [Johnson 1996]
- ATP + a [protein]-(L-serine/L-threonine) = ADP + a [protein]-(L-serine/L-threonine) phosphate (reaction mechanism); eukaryota [Adams 2001]

Natural substrates and products:
- CDK is involved in control of cell differentiation and organogenesis; Oryza sativa [Yamaguchi 2003]
- CDK-cyclins and CDK inhibitory proteins are involved in the cell cycle regulation and of vascular cell proliferation and migration, as well as in the control of neointimal thickening, modeling, overview; Mus musculus, Homo sapiens, Rattus norvegicus [Andres 2004]
- CDK11p110 is involved in transcription and RNA processing; Homo sapiens [Sachs 2003]
- CDK11p58 interacts with the histone acetyltransferase HBO1 in vitro and in vivo, CDK11p58 acts as a regulator of HBO1 activity in eukaryotic transcription; Homo sapiens [Zong 2005]
- CDK4 amplification might contribute to oncogenesis; Homo sapiens [Khatib 1993]
- CDK4 gene is a melanoma-predisposing gene; Homo sapiens [Soufir 1998]
- CDK4 governs cell cycle progression through the G1 phase, CDK2 is involved in all cell cycle phases, overview; Homo sapiens [Vax 2003]
- CDK5 induces caspase-independent mitochondrial fission; Rattus norvegicus [Meuer 2007]
- CDK5-dependent clustering of endoplasmic reticulum ER and mitochondria during ceramide-mediated neuronal death: neurotoxic calcium transfer from ER to mitochondria is regulated by cyclin-dependent kinase 5-dependent phosphorylation of tau, inhibition of the process leads to cell death; Rattus norvegicus [Darios 2005]
- CDK6/cyclin D1 enhances the transition of cells through the G1 phase of the cell cycle, CDK6 without bound cyclin D1 associates with the androgen receptor AR and enhances, independently of its kinase activity, its transcriptional activity in presence of dihydrotestosterone in prostate cancer cells, this stimulation is highly exaggerated with AR mutant T877A found in prostate cancer, thus CDK6 is probably important for prostate cancer development, CDK6 is no essential for stimulation of AR, overview; Homo sapiens [Lim 2005]
- CDK9 is the catalytic subunit of a general RNA polymerase II elongation factor termed p-TEFb which is targeted by the human immunodeficiency virus Tat protein to activate elongation of the integrated proviral genome; Homo sapiens [Liu 2000, Fu 1999]
- CDKA1 is involved in cell cycle regulation and dormancy; Helianthus tuberosus [Freeman 2003]
- CDKB and CDKA are regulated through phosphorylation and cyclins A and B during the cll cycle, regulation overview; Ostreococcus tauri [Corellou 2005]
- CDKB1 is involved in cell cycle regulation and dormancy; Helianthus tuberosus [Freeman 2003]
- CDKs are cell cycle-related enzymes, CDK5 activity increases 1.6fold within 5 weeks during neuronal cell differentiation induced by retinoic acid, while the activity of CDK1 and CDK2 decreases by 14.4fold, overview; Homo sapiens [Gompel 2004]
- Cdk-A/cyclin D2 is involved in DNA replication progress and cell proliferation; Zea mays [Gutierrez 2005]
- Cdk1 controls timing of vacuole movement and regulates vacuole inheritance; Saccharomyces cerevisiae [Peng 2008]
- Cdk1/cyclin B is induced in cells with dysregulated cell cycle, e.g. after infection with the human cytomegalovirus, regulation mechanisms, overview; Homo sapiens [Sanchez 2003]
- Cdk2 protein might be required for entry into the S phase of the cell cycle in FRTL-Tc cells; Rattus norvegicus [Kotani 1995]
- Cdk5 is a modulator of spine morphogenesis; Mus musculus [Cheung 2007]
- Cdk5 is crucial for stability of axons and growth cones in retina, overview; Gallus gallus [Hahn 2005]
- Cdk5 is involved in neuronal migration and phosphorylation of neurofilaments and cytoskeletal proteins; Drosophila melanogaster, Caenorhabditis elegans, Danio rerio [Kesavapany 2004]
- Cdk5 regulates Akt activation and cell survival through the neuregulin-mediated PI 3-kinase signaling pathway, null mutants show lower phosphatidylinositol 3-kinase activity, Cdk5-p35 mediates neuroprotection; Mus musculus, Rattus norvegicus [Li 2003b]
- Cdk5 regulation, overview, Cdk5 is involved in neuronal migration and phosphorylation of neurofilaments and cytoskeletal proteins, and is critical for neuronal survival, deregulation of Cdk5 occurs in neurodegeneration; Mus musculus [Kesavapany 2004]
- Cdk5 regulation, overview, Cdk5 is involved in neuronal migration and phosphorylation of neurofilaments and cytoskeletal proteins, deregulation of Cdk5 occurs in neurodegeneration; Rattus norvegicus, Sus scrofa, Canis lupus familiaris, Doryteuthis pealeii [Kesavapany 2004]
- Cdk5 regulation, overview, Cdk5 regulates endocytosis through association with amphiphysin and dynamin, Cdk5 is involved in neuronal migration and phosphorylation of neurofilaments and cytoskeletal proteins, deregulation of Cdk5 occurs in neurodegeneration; Homo sapiens [Kesavapany 2004]
- Cdk5-p35 is negatively regulated by interaction with membranes in brain and liver, mechanism; Rattus norvegicus [Zhu 2005]
- Cdks are cell cycle regulating enzymes, Cdk1 phosphorylates the anaphase-promoting complex-cyclosome during mitosis, which is a prerequisite for its activity but reduces the anaphase-promoting complex-cyclosome interaction with Cdc20 involving Mad2, the spindle checkpoint requires cyclin-dependent kinase activity, inhibition of Cdk overrides checkpoint-dependent arrest in eggs increasing the interaction of the anaphase-promoting complex-cyclosome with Cdc20, regulation overview; Xenopus laevis [D'Angiolella 2003]
- Cdks are cell cycle regulating enzymes, the spindle checkpoint requires cyclin-dependent kinase activity, regulation overview; Homo sapiens [D'Angiolella 2003]
- Kin28 may be a cyclin dependent kinase which is required for cell proliferation; Saccharomyces cerevisiae [Valay 1993]
- PISSLRE could be involved in processes distinct from cell proliferation; Homo sapiens [Brambilla 1994]
- Pho85 is a proline-directed kinase that preferentially phosphorylates the consensus sequence S/T-P-X-I/L. Cln3 contains two of these sites (Ser449 and Thr520) located precisely at the ends of the PEST region. Cln3 is an in vitro substrate of Pho85, and both proteins interact in vivo, Cln3 is a molecular target of the Pho85 kinase; Saccharomyces cerevisiae, Saccharomyces cerevisiae BY4741 [Menoyo 2013]
- TFIIH is a multisubunit complex, containing ATPase, helicases, and kinase subunit of TFIIH. In mitosis the CDK7 subunit of TFIIH and the largest subunit of RNAPII become hyperphosphorylated. MPF-induced phosphorylation of CDK7 results in inhibition of the TFIIH-associated kinase and transcription activities; Homo sapiens [Akoulitchev 1998]
- abnormal phosphorylation of tau in dividing cells leads to its accumulation in the cytosol as microtubule-free form, Cdk5 is involved in neurodegenerative mechanisms; Homo sapiens [Hamdane 2003]
- can properly regulate the cell cycle; Caenorhabditis elegans [Mori 1994]
- cdc2-related kinase 12 autophosphorylates in vivo; Trypanosoma brucei, Trypanosoma brucei Lister 427 [Monnerat 2013]
- cdk7 is a subunit of the transcription/DNA repair factor TFIIH, cdk7 may phosphorylate the carboxy-terminal domain of RNA pol II in the absence of promoter opening; Homo sapiens [Tirode 1999]
- constitutitve activation of CDK2-cyclin E leads to G1/S deregulation and tumor progression; Homo sapiens [Harwell 2004]
- control point in cell cycle; Medicago sativa [Hirt 1993]
- csk1 may encode a protein kinase physically associated with mcs2 or alternatively may function as an upstream activator of the mcs2-associated kinase; Schizosaccharomyces pombe [Molz 1993]
- cyclin-dependent kinase activity is required for apoptotic death involving the retinoblastoma protein but not inclusion formation in cortical neurons after proteasomal inhibition, Cdk2, Cdk4, and Cdk6 promote the apoptosis induced by lactacystin and other proteasome inhibitors, expression of a defective retinoblastoma protein is neuroprotective; Rattus norvegicus [Rideout 2003]
- determination of cyclin specificity of Cdk1 during cell cycle using mutant Cdk1-as1 with an enlarged ATP binding site, overview; Saccharomyces cerevisiae [Loog 2005]
- enzyme is involved in Dictyostelium differentiation rather than growth; Dictyostelium discoideum [Michaelis 1993]
- enzyme is involved in controlling aspects of the cell cycle which are linked to the differentiation of the parasite during its complex life cycle; Trypanosoma brucei brucei [Mottram 1995]
- enzyme is involved in negative regulation of meiotic maturation of Xenopus oocytes; Xenopus laevis [Shuttleworth 1990]
- enzyme is involved in signal transduction process of pattern formation in the hindbrain; Mus musculus [Gilardi-Hebenstreit 1992]
- enzyme is required both for entry into S phase and mitosis; Xenopus laevis [Clegg 1993]
- enzyme is required for M phase in meiotic and mitotic cell divisions, but not for S phase; Caenorhabditis elegans [Boxem 1999]
- enzyme is required for both the G1-S and G2-M transitions during mitotic growth, and also for the second meiotic nuclear division; Schizosaccharomyces pombe [MacNeill 1993]
- enzyme is required for induction of meiosis; Saccharomyces cerevisiae [Rasmussen 1995]
- enzyme is required for initiation of meiosis and sporulation; Saccharomyces cerevisiae [Yoshida 1990]
- enzyme is required for mitosis; Rattus norvegicus [Riabowol 1989]
- enzyme may be involved in controlling aspects of the cell cycle which are linked to the differentiation of the parasite during its complex life cycle; Trypanosoma brucei brucei [Mottram 1995]
- enzyme may have a critical function during normal embryonic development and continues to be expressed in differentiated adult tissues; Mus musculus [Kidd 1991]
- enzyme may play a role in the regulation of plant growth and development; Arabidopsis thaliana [Moran 1993]
- enzyme plays a central role in control of the mitotic cell cycle; Arabidopsis thaliana [Hirayama 1991]
- enzyme plays an important role in spermatogenesis; Rattus norvegicus, Homo sapiens [Matsushime 1990]
- herpes simplex virus type 1 ICP0 directs the degradation of cellular proteins associated with nuclear structures called ND10 by transactivation of promoters and gene expression involving cdks, overview, virus replication, of HSV-1, HSV-2, HMCV, and varicella-zoster virus, is inhibited by inhibition of cdks by inhibiting specific steps or activities of viral regulatory proteins, thus cdks have broad and pleiotropic effects on virus replication, overview; Homo sapiens [Davido 2003]
- human K35-cyclin C might be functionally associated with the mammalian transcription apparatus, perhaps involved in relaying growth-regulatory signals; Homo sapiens [Tassan 1995]
- key component of the eukaryotic cell cycle, which is required for G1 to S-phase transition and for entry into mitosis; Arabidopsis thaliana [Ferreira 1991]
- multisite phosphorylation and network dynamics of cyclin-dependent kinase signaling in the eukaryotic cell cycle, determination of the importance of phosphorylations of regulatory proteins in the cell cycle and biological network, CDK regulation involving positive feedback by Cdc25, Wee1, and CAK, mathematical modeling, overview; eukaryota [Yang 2004]
- mutation of CDK4 can create a tumor-specific antigen and can disrupt the cell-cycle regulation exerted by the tumor suppressor p16INK4a; Homo sapiens [Wolfel 1995]
- naturally occurring V717I mutation of the amyloid precursor protein APP in a CT100 fragment of mutants leads to augmented age-dependent tau phosphorylation, followed by increased activation status of mitogen-activated protein kinase family members, e.g. ERK1/2, p38, and c-Jun NH2-terminal kinase, compared to the wild-type organism, naturally occurring V337M mutation of tau protein of mutants leads to age-dependent memory deficits; Mus musculus [Lambourne 2005]
- naturally occurring V717I mutation of the amyloid precursor protein APP in a CT100 fragment of organisms with Alzheimer's disease leads to augmented age-dependent tau phosphorylation, followed by increased activation status of mitogen-activated protein kinase family members, e.g. ERK1/2, p38, and c-Jun NH2-terminal kinase, compared to the wild-type organism, naturally occurring V337M mutation of tau protein of patients suffering from Alzheimer's disease leads to age-dependent memory deficits; Homo sapiens [Lambourne 2005]
- negative regulatory factors of the PHO system; Saccharomyces cerevisiae [Toh-e 1988]
- p34SEI-1 is involved in regulation of CDK4-cyclin D2 activity; Homo sapiens [Li 2004]

References:
[Adams 2000] Adams, M.D.; Celniker, S.E.; Holt, R.A.; Evans, C.A.; Gocayne, J.D.; et al. The genome sequence of Drosophila melanogaster (2000), Science, 287, 2185-2195.
[Gilardi-Hebenstreit 1992] Gilardi-Hebenstreit, P.; Nieto, M.A.; Frain, M.; Mattei, M.G.; Chestier, A.; Wilkinson, D.G.; Charnay, P. An Eph-related receptor protein tyrosine kinase gene segmentally expressed in the developing mouse hindbrain (1992), Oncogene, 7, 2499-2506.
[Johnson 1996] Johnson, L.N.; Noble, M.E.M.; Owen, D.J. Active and inactive protein kinases: structural basis for regulation (1996), Cell, 85, 149-158.
[Adams Joseph 2003] Adams Joseph, A. Activation loop phosphorylation and catalysis in protein kinases: is there functional evidence for the autoinhibitor model? (2003), Biochemistry, 42, 601-607.
[Adams 2001] Adams, J.A. Kinetic and catalytic mechanisms of protein kinases (2001), Chem. Rev., 101, 2271-2290.
[Wood 2002] Wood, V.; Gwilliam, R.; Rajandream, M.A.; Lyne, M.; Lyne, R.; et al. The genome sequence of Schizosaccharomyces pombe (2002), Nature, 415, 871-880.
[Saiz 1996] Saiz, J.E.; Buitrago, M.J.; Garcia, R.; Revuelta, J.L.; Del Rey, F. The sequence of a 20.3 kb DNA fragment from the left arm of Saccharomyces cerevisiae chromosome IV contains the KIN28, MSS2, PHO2, POL3 and DUN1 genes, and six new open reading frames (1996), Yeast, 12, 1077-1084.
[Irie 1991] Irie, K.; Nomoto, S.; Miyajima, I.; Matsumoto, K. SGV1 encodes a CDC28/cdc2-related kinase required for a G alpha subunit-mediated adaptive response to pheromone in S. cerevisiae (1991), Cell, 65, 785-795.
[Montini 1998] Montini, E.; Andolfi, G.; Caruso, A.; Buchner, G.; Walpole, S.M.; Mariani, M.; Consalez, G.; Trump, D.; Ballabio, A.; Franco, B. Identification and characterization of a novel serine-threonine kinase gene from the Xp22 region (1998), Genomics, 51, 427-433.
[Roemer 1994] Roemer, T.; Fortin, N.; Bussey, H. DNA sequence analysis of a 10.4 kbp region on the right arm of yeast chromosome XVI positions GPH1 and SGV1 adjacent to KRE6, and identifies two novel tRNA genes (1994), Yeast, 10, 1527-1530.
[Tanaka 2000] Tanaka, K.; Okayama, H. A pcl-like cyclin activates the Res2p-Cdc10p cell cycle "start" transcriptional factor complex in fission yeast (2000), Mol. Biol. Cell, 11, 2845-2862.
[Watson 1998] Watson, P.; Davey, J. Characterization of the Prk1 protein kinase from Schizosaccharomyces pombe (1998), Yeast, 14, 485-492.
[MacNeill 1993] MacNeill, S.A.; Nurse, P. Mutational analysis of the fission yeast p34cdc2 protein kinase gene (1993), Mol. Gen. Genet., 236, 415-426.
[Korsisaari 2000] Korsisaari, N.; Makela, T.P. Interactions of Cdk7 and Kin28 with Hint/PKCI-1 and Hnt1 histidine triad proteins (2000), J. Biol. Chem., 275, 34837-34840.
[Valay 1993] Valay, J.G.; Simon, M.; Faye, G. The kin28 protein kinase is associated with a cyclin in Saccharomyces cerevisiae (1993), J. Mol. Biol., 234, 307-310.
[Simon 1986] Simon, M.; Seraphin, B.; Faye, G. KIN28, a yeast split gene coding for a putative protein kinase homologous to CDC28 (1986), EMBO J., 5, 2697-2701.
[Soufir 1998] Soufir, N.; Avril, M.F.; Chompret, A.; Demenais, F.; Bombled, J.; Spatz, A.; Stoppa-Lyonnet, D.; Benard, J.; Bressac-de Paillerets, B. Prevalence of p16 and CDK4 germline mutations in 48 melanoma-prone families in France. The French Familial Melanoma Study Group (1998), Hum. Mol. Genet., 7, 209-216.
[Wolfel 1995] Wolfel, T.; Hauer, M.; Schneider, J.; Serrano, M.; Wolfel, C.; Klehmann-Hieb, E.; De Plaen, E.; Hankeln, T.; Meyer zum Buschenfelde, K.H.; Beach, D. A p16INK4a-insensitive CDK4 mutant targeted by cytolytic T lymphocytes in a human melanoma (1995), Science, 269, 1281-1284.
[Khatib 1993] Khatib, Z.A.; Matsushime, H.; Valentine, M.; Shapiro, D.N.; Sherr, C.J.; Look, A.T. Coamplification of the CDK4 gene with MDM2 and GLI in human sarcomas (1993), Cancer Res., 53, 5535-5541.
[Kaffman 1994] Kaffman, A.; Herskowitz, I.; Tjian, R.; O'Shea, E.K. Phosphorylation of the transcription factor PHO4 by a cyclin-CDK complex, PHO80-PHO85 (1994), Science, 263, 1153-1156.
[Toh-e 1988] Toh-e, A.; Tanaka, K.; Uesono, Y.; Wickner, R.B. PHO85, a negative regulator of the PHO system, is a homolog of the protein kinase gene, CDC28, of Saccharomyces cerevisiae (1988), Mol. Gen. Genet., 214, 162-164.
[Uesono 1987] Uesono, Y.; Tanaka, K.; Toh-e, A. Negative regulators of the PHO system in Saccharomyces cerevisiae: isolation and structural characterization of PHO85 (1987), Nucleic Acids Res., 15, 10299-10309.
[Matsushime 1990] Matsushime, H.; Jinno, A.; Takagi, N.; Shibuya, M. A novel mammalian protein kinase gene (mak) is highly expressed in testicular germ cells at and after meiosis (1990), Mol. Cell. Biol., 10, 2261-2268.
[Shuttleworth 1990] Shuttleworth, J.; Godfrey, R.; Colman, A. p40MO15, a cdc2-related protein kinase involved in negative regulation of meiotic maturation of Xenopus oocytes (1990), EMBO J., 9, 3233-3240.
[Clegg 1993] Clegg, N.J.; Whitehead, I.P.; Williams, J.A.; Spiegelman, G.B.; Grigliatti, T.A. A developmental and molecular analysis of Cdc2 mutations in Drosophila melanogaster (1993), Genome, 36, 676-685.
[Inze 1992] Inze, D.; Ferreira, P.; Hemerly, A.; Van Montagu, M. Control of cell division in plants (1992), Biochem. Soc. Trans., 20, 80-84.
[Imajuku 1992] Imajuku, Y.; Hirayama, T.; Endoh, H.; Oka, A. Exon-intron organization of the Arabidopsis thaliana protein kinase genes CDC2a and CDC2b (1992), FEBS Lett., 304, 73-77.
[Hirayama 1991] Hirayama, T.; Imajuku, Y.; Anai, T.; Matsui, M.; Oka, A. Identification of two cell-cycle-controlling cdc2 gene homologs in Arabidopsis thaliana (1991), Gene, 105, 159-165.
[Ferreira 1991] Ferreira, P.C.; Hemerly, A.S.; Villarroel, R.; Van Montagu, M.; Inze, D. The Arabidopsis functional homolog of the p34cdc2 protein kinase (1991), Plant Cell, 3, 531-540.
[Kidd 1991] Kidd, V.J.; Luo, W.; Xiang, J.L.; Tu, F.; Easton, J.; McCune, S.; Snead, M.L. Regulated expression of a cell division control-related protein kinase during development (1991), Cell Growth Differ., 2, 85-93.
[Rasmussen 1995] Rasmussen, S.W. A 37.5 kb region of yeast chromosome X includes the SME1, MEF2, GSH1 and CSD3 genes, a TCP-1-related gene, an open reading frame similar to the DAL80 gene, and a tRNA(Arg) (1995), Yeast, 11, 873-883.
[Yoshida 1990] Yoshida, M.; Kawaguchi, H.; Sakata, Y.; Kominami, K.; Hirano, M.; Shima, H.; Akada, R.; Yamashita, I. Initiation of meiosis and sporulation in Saccharomyces cerevisiae requires a novel protein kinase homologue (1990), Mol. Gen. Genet., 221, 176-186.
[Michaelis 1993] Michaelis, C.; Weeks, G. The isolation from a unicellular organism, Dictyostelium discoideum, of a highly-related cdc2 gene with characteristics of the PCTAIRE subfamily (1993), Biochim. Biophys. Acta, 1179, 117-124.
[Boxem 1999] Boxem, M.; Srinivasan, D.G.; van den Heuvel, S. The Caenorhabditis elegans gene ncc-1 encodes a cdc2-related kinase required for M phase in meiotic and mitotic cell divisions, but not for S phase (1999), Development, 126, 2227-2239.
[Mori 1994] Mori, H.; Palmer, R.E.; Sternberg, P.W. The identification of a Caenorhabditis elegans homolog of p34cdc2 kinase (1994), Mol. Gen. Genet., 245, 781-786.
[Molz 1993] Molz, L.; Beach, D. Characterization of the fission yeast mcs2 cyclin and its associated protein kinase activity (1993), EMBO J., 12, 1723-1732.
[Mottram 1995] Mottram, J.C.; Smith, G. A family of trypanosome cdc2-related protein kinases (1995), Gene, 162, 147-152.
[Riabowol 1989] Riabowol, K.; Draetta, G.; Brizuela, L.; Vandre, D.; Beach, D. The cdc2 kinase is a nuclear protein that is essential for mitosis in mammalian cells (1989), Cell, 57, 393-401.
[Mayer 1999] Mayer, K.; Schuller, C.; Wambutt, R.; Murphy, G.; et al. Sequence and analysis of chromosome 4 of the plant Arabidopsis thaliana (1999), Nature, 402, 769-777.
[Moran 1993] Moran, T.V.; Walker, J.C. Molecular cloning of two novel protein kinase genes from Arabidopsis thaliana (1993), Biochim. Biophys. Acta, 1216, 9-14.
[Tassan 1995] Tassan, J.P.; Jaquenoud, M.; Leopold, P.; Schultz, S.J.; Nigg, E.A. Identification of human cyclin-dependent kinase 8, a putative protein kinase partner for cyclin C (1995), Proc. Natl. Acad. Sci. USA, 92, 8871-8875.
[Tirode 1999] Tirode, F.; Busso, D.; Coin, F.; Egly, J.M. Reconstitution of the transcription factor TFIIH: assignment of functions for the three enzymatic subunits, XPB, XPD, and cdk7 (1999), Mol. Cell, 3, 87-95.
[Akoulitchev 1998] Akoulitchev, S.; Reinberg, D. The molecular mechanism of mitotic inhibition of TFIIH is mediated by phosphorylation of CDK7 (1998), Genes Dev., 12, 3541-3550.
[Liu 2000] Liu, H.; Rice, A.P. Genomic organization and characterization of promoter function of the human CDK9 gene (2000), Gene, 252, 51-59.
[Fu 1999] Fu, T.J.; Peng, J.; Lee, G.; Price, D.H.; Flores, O. Cyclin K functions as a CDK9 regulatory subunit and participates in RNA polymerase II transcription (1999), J. Biol. Chem., 274, 34527-34530.
[Best 1995] Best, J.L.; Presky, D.H.; Swerlick, R.A.; Burns, D.K.; Chu, W. Cloning of a full-length cDNA sequence encoding a cdc2-related protein kinase from human endothelial cells (1995), Biochem. Biophys. Res. Commun., 208, 562-568.
[Grana 1994a] Grana, X.; De Luca, A.; Sang, N.; Fu, Y.; Claudio, P.P.; Rosenblatt, J.; Morgan, D.O.; Giordano, A. PITALRE, a nuclear CDC2-related protein kinase that phosphorylates the retinoblastoma protein in vitro (1994), Proc. Natl. Acad. Sci. USA, 91, 3834-3838.
[Osmani 1994] Osmani, A.H.; van Peij, N.; Mischke, M.; O'Connell, M.J.; Osmani, S.A. A single p34cdc2 protein kinase (encoded by nimXcdc2) is required at G1 and G2 in Aspergillus nidulans (1994), J. Cell Sci., 107, 1519-1528.
[Brown 1992] Brown, L.; Hines, J.C.; Ray, D.S. The Crithidia fasciculata CRK gene encodes a novel cdc2-related protein containing large inserts between highly conserved domains (1992), Nucleic Acids Res., 20, 5451-5456.
[Lee 1991] Lee, J.M.; Greenleaf, A.L. CTD kinase large subunit is encoded by CTK1, a gene required for normal growth of Saccharomyces cerevisiae (1991), Gene Expr., 1, 149-167.
[Bladt 1993] Bladt, F.; Birchmeier, C. Characterization and expression analysis of the murine rck gene: a protein kinase with a potential function in sensory cells (1993), Differentiation, 53, 115-122.
[Hirt 1993] Hirt, H.; Pay, A.; Bogre, L.; Meskiene, I.; Heberle-Bors, E. cdc2MsB, a cognate cdc2 gene from alfalfa, complements the G1/S but not the G2/M transition of budding yeast cdc28 mutants (1993), Plant J., 4, 61-69.
[Mottram 1993] Mottram, J.C.; Kinnaird, J.H.; Shiels, B.R.; Tait, A.; Barry, J.D. A novel CDC2-related protein kinase from Leishmania mexicana, LmmCRK1, is post-translationally regulated during the life cycle (1993), J. Biol. Chem., 268, 21044-21052.
[Ross-Macdonald 1994] Ross-Macdonald, P.B.; Graeser, R.; Kappes, B.; Franklin, R.; Williamson, D.H. Isolation and expression of a gene specifying a cdc2-like protein kinase from the human malaria parasite Plasmodium falciparum (1994), Eur. J. Biochem., 220, 693-701.
[Brambilla 1994] Brambilla, R.; Draetta, G. Molecular cloning of PISSLRE, a novel putative member of the cdk family of protein serine/threonine kinases (1994), Oncogene, 9, 3037-3041.
[Kotani 1995] Kotani, S.; Endo, T.; Kitagawa, M.; Higashi, H.; Onaya, T. A variant form of cyclin-dependent kinase 2 (Cdk2) in a malignantly transformed rat thyroid (FRTL-Tc) cell line (1995), Oncogene, 10, 663-669.
[Bussey 1997] Bussey, H.; Storms, R.K.; Ahmed, A.; Albermann, K.; et al. The nucleotide sequence of Saccharomyces cerevisiae chromosome XVI (1997), Nature, 387, 103-105.
[Salanoubat 2000] Salanoubat, M.; Lemcke, K.; Rieger, M.; Ansorge, W.; Unseld, M.; et al. Sequence and analysis of chromosome 3 of the plant Arabidopsis thaliana (2000), Nature, 408, 820-822.
[Osmani 1988] Osmani, S.A.; Pu, R.T.; Morris, N.R. Mitotic induction and maintenance by overexpression of a G2-specific gene that encodes a potential protein kinase (1988), Cell, 53, 237-244.
[Pu 1995a] Pu, R.T.; Osmani, S.A. Mitotic destruction of the cell cycle regulated NIMA protein kinase of Aspergillus nidulans is required for mitotic exit (1995), EMBO J., 14, 995-1003.
[Pu 1995b] Pu, R.T.; Xu, G.; Wu, L.; Vierula, J.; O'Donnell, K.; Ye, X.S.; Osmani, S.A. Isolation of a functional homolog of the cell cycle-specific NIMA protein kinase of Aspergillus nidulans and functional analysis of conserved residues (1995), J. Biol. Chem., 270, 18110-18116.
[Hamdane 2003] Hamdane, M.; Sambo, A.V.; Delobel, P.; Begard, S.; Violleau, A.; Delacourte, A.; Bertrand, P.; Benavides, J.; Buee, L. Mitotic-like tau phosphorylation by p25-Cdk5 kinase complex (2003), J. Biol. Chem., 278, 34026-34034.
[Darios 2005] Darios, F.; Muriel, M.P.; Khondiker, M.E.; Brice, A.; Ruberg, M. Neurotoxic calcium transfer from endoplasmic reticulum to mitochondria is regulated by cyclin-dependent kinase 5-dependent phosphorylation of tau (2005), J. Neurosci., 25, 4159-4168.
[Lambourne 2005] Lambourne, S.L.; Sellers, L.A.; Bush, T.G.; Choudhury, S.K.; Emson, P.C.; Suh, Y.H.; Wilkinson, L.S. Increased tau phosphorylation on mitogen-activated protein kinase consensus sites and cognitive decline in transgenic models for Alzheimer's disease and FTDP-17: evidence for distinct molecular processes underlying tau abnormalities (2005), Mol. Cell. Biol., 25, 278-293.
[Li 2004] Li, J.; Melvin, W.S.; Tsai, M.D.; Muscarella, P. The nuclear protein p34SEI-1 regulates the kinase activity of cyclin-dependent kinase 4 in a concentration-dependent manner (2004), Biochemistry, 43, 4394-4399.
[Sachs 2003] Sachs, N.A.; Vaillancourt, R.R. Cyclin-dependent kinase 11p110 activity in the absence of CK2 (2003), Biochim. Biophys. Acta, 1624, 98-108.
[Kesavapany 2004] Kesavapany, S.; Li, B.S.; Amin, N.; Zheng, Y.L.; Grant, P.; Pant, H.C. Neuronal cyclin-dependent kinase 5: role in nervous system function and its specific inhibition by the Cdk5 inhibitory peptide (2004), Biochim. Biophys. Acta, 1697, 143-153.
[Yang 2004] Yang, L.; MacLellan, W.R.; Han, Z.; Weiss, J.N.; Qu, Z. Multisite phosphorylation and network dynamics of cyclin-dependent kinase signaling in the eukaryotic cell cycle (2004), Biophys. J., 86, 3432-3443.
[Andres 2004] Andres, V. Control of vascular cell proliferation and migration by cyclin-dependent kinase signalling: new perspectives and therapeutic potential (2004), Cardiovasc. Res., 63, 11-21.
[Zong 2005] Zong, H.; Li, Z.; Liu, L.; Hong, Y.; Yun, X.; Jiang, J.; Chi, Y.; Wang, H.; Shen, X.; Hu, Y.; Niu, Z.; Gu, J. Cyclin-dependent kinase 11(p58) interacts with HBO1 and enhances its histone acetyltransferase activity (2005), FEBS Lett., 579, 3579-3588.
[D'Angiolella 2003] D'Angiolella, V.; Mari, C.; Nocera, D.; Rametti, L.; Grieco, D. The spindle checkpoint requires cyclin-dependent kinase activity (2003), Genes Dev., 17, 2520-2525.
[Li 2003b] Li, B.S.; Ma, W.; Jaffe, H.; Zheng, Y.; Takahashi, S.; Zhang, L.; Kulkarni, A.B.; Pant, H.C. Cyclin-dependent kinase-5 is involved in neuregulin-dependent activation of phosphatidylinositol 3-kinase and Akt activity mediating neuronal survival (2003), J. Biol. Chem., 278, 35702-35709.
[Harwell 2004] Harwell, R.M.; Mull, B.B.; Porter, D.C.; Keyomarsi, K. Activation of cyclin-dependent kinase 2 by full length and low molecular weight forms of cyclin E in breast cancer cells (2004), J. Biol. Chem., 279, 12695-12705.
[Vax 2003] Vax, V.V.; Bibi, R.; Diaz-Cano, S.; Gueorguiev, M.; Kola, B.; Borboli, N.; Bressac-de Paillerets, B.; Walker, G.J.; Dedov, II; Grossman, A.B.; Korbonits, M. Activating point mutations in cyclin-dependent kinase 4 are not seen in sporadic pituitary adenomas, insulinomas or Leydig cell tumours (2003), J. Endocrinol., 178, 301-310.
[Freeman 2003] Freeman, D.; Riou-Khamlichi, C.; Oakenfull, E.A.; Murray, J.A. Isolation, characterization and expression of cyclin and cyclin-dependent kinase genes in Jerusalem artichoke (Helianthus tuberosus L.) (2003), J. Exp. Bot., 54, 303-308.
[Woodard 2003] Woodard, C.L.; Li, Z.; Kathcart, A.K.; Terrell, J.; Gerena, L.; Lopez-Sanchez, M.; Kyle, D.E.; Bhattacharjee, A.K.; Nichols, D.A.; Ellis, W.; Prigge, S.T.; Geyer, J.A.; Waters, N.C. Oxindole-based compounds are selective inhibitors of Plasmodium falciparum cyclin dependent protein kinases (2003), J. Med. Chem., 46, 3877-3882.
[Zhu 2005] Zhu, Y.S.; Saito, T.; Asada, A.; Maekawa, S.; Hisanaga, S. Activation of latent cyclin-dependent kinase 5 (Cdk5)-p35 complexes by membrane dissociation (2005), J. Neurochem., 94, 1535-1545.
[Rideout 2003] Rideout, H.J.; Wang, Q.; Park, D.S.; Stefanis, L. Cyclin-dependent kinase activity is required for apoptotic death but not inclusion formation in cortical neurons after proteasomal inhibition (2003), J. Neurosci., 23, 1237-1245.
[Davido 2003] Davido, D.J.; Von Zagorski, W.F.; Maul, G.G.; Schaffer, P.A. The differential requirement for cyclin-dependent kinase activities distinguishes two functions of herpes simplex virus type 1 ICP0 (2003), J. Virol., 77, 12603-12616.
[Sanchez 2003] Sanchez, V.; McElroy, A.K.; Spector, D.H. Mechanisms governing maintenance of Cdk1/cyclin B1 kinase activity in cells infected with human cytomegalovirus (2003), J. Virol., 77, 13214-13224.
[Loog 2005] Loog, M.; Morgan, D.O. Cyclin specificity in the phosphorylation of cyclin-dependent kinase substrates (2005), Nature, 434, 104-108.
[Hahn 2005] Hahn, C.M.; Kleinholz, H.; Koester, M.P.; Grieser, S.; Thelen, K.; Pollerberg, G.E. Role of cyclin-dependent kinase 5 and its activator P35 in local axon and growth cone stabilization (2005), Neuroscience, 134, 449-465.
[Gompel 2004] Gompel, M.; Soulie, C.; Ceballos-Picot, I.; Meijer, L. Expression and activity of cyclin-dependent kinases and glycogen synthase kinase-3 during NT2 neuronal differentiation (2004), Neurosignals, 13, 134-143.
[Gutierrez 2005] Gutierrez, R.; Quiroz-Figueroa, F.; Vazquez-Ramos, J.M. Maize cyclin D2 expression, associated kinase activity, and effect of phytohormones during germination (2005), Plant Cell Physiol., 46, 166-173.
[Corellou 2005] Corellou, F.; Camasses, A.; Ligat, L.; Peaucellier, G.; Bouget, F.Y. Atypical regulation of a green lineage-specific B-type cyclin-dependent kinase (2005), Plant Physiol., 138, 1627-1636.
[Yamaguchi 2003] Yamaguchi, M.; Kato, H.; Yoshida, S.; Yamamura, S.; Uchimiya, H.; Umeda, M. Control of in vitro organogenesis by cyclin-dependent kinase activities in plants (2003), Proc. Natl. Acad. Sci. USA, 100, 8019-8023.
[Lim 2005] Lim, J.T.; Mansukhani, M.; Weinstein, I.B. Cyclin-dependent kinase 6 associates with the androgen receptor and enhances its transcriptional activity in prostate cancer cells (2005), Proc. Natl. Acad. Sci. USA, 102, 5156-5161.
[Harashima 2007] Harashima, H.; Shinmyo, A.; Sekine, M. Phosphorylation of threonine 161 in plant cyclin-dependent kinase A is required for cell division by activation of its associated kinase (2007), Plant J., 52, 435-448.
[Cheung 2007] Cheung, Z.H.; Ip, N.Y. The roles of cyclin-dependent kinase 5 in dendrite and synapse development (2007), Biotechnol. J., 2, 949-957.
[Meuer 2007] Meuer, K.; Suppanz, I.E.; Lingor, P.; Planchamp, V.; Goericke, B.; Fichtner, L.; Braus, G.H.; Dietz, G.P.; Jakobs, S.; Baehr, M.; Weishaupt, J.H. Cyclin-dependent kinase 5 is an upstream regulator of mitochondrial fission during neuronal apoptosis (2007), Cell Death Differ., 14, 651-661.
[Peng 2008] Peng, Y.; Weisman, L.S. The cyclin-dependent kinase Cdk1 directly regulates vacuole inheritance (2008), Dev. Cell, 15, 478-485.
[Sabo 2008] Sabo, A.; Lusic, M.; Cereseto, A.; Giacca, M. Acetylation of conserved lysines in the catalytic core of cyclin-dependent kinase 9 inhibits kinase activity and regulates transcription (2008), Mol. Cell. Biol., 28, 2201-2212.
[Cui 2007] Cui, X.; Fan, B.; Scholz, J.; Chen, Z. Roles of Arabidopsis cyclin-dependent kinase C complexes in cauliflower mosaic virus infection, plant growth, and development (2007), Plant Cell, 19, 1388-1402.
[Kitsios 2008] Kitsios, G.; Alexiou, K.G.; Bush, M.; Shaw, P.; Doonan, J.H. A cyclin-dependent protein kinase, CDKC2, colocalizes with and modulates the distribution of spliceosomal components in Arabidopsis (2008), Plant J., 54, 220-235.
[Wang 2008a] Wang, S.; Fischer, P.M. Cyclin-dependent kinase 9: a key transcriptional regulator and potential drug target in oncology, virology and cardiology (2008), Trends Pharmacol. Sci., 29, 302-313.
[Menoyo 2013] Menoyo, S.; Ricco, N.; Bru, S.; Hernandez-Ortega, S.; Escote, X.; Aldea, M.; Clotet, J. Phosphate-activated cyclin-dependent kinase stabilizes G1 cyclin to trigger cell cycle entry (2013), Mol. Cell. Biol., 33, 1273-1284.
[Zheng 2013] Zheng, F.; Quiocho, F.A. New structural insights into phosphorylation-free mechanism for full cyclin-dependent kinase (CDK)-cyclin activity and substrate recognition (2013), J. Biol. Chem., 288, 30682-30692.
[Monnerat 2013] Monnerat, S.; Almeida Costa, C.I.; Forkert, A.C.; Benz, C.; Hamilton, A.; Tetley, L.; Burchmore, R.; Novo, C.; Mottram, J.C.; Hammarton, T.C. Identification and functional characterisation of CRK12:CYC9, a novel cyclin-dependent kinase (CDK)-cyclin complex in Trypanosoma brucei (2013), PLoS ONE, 8, e67327.
[Oi 2017] Oi, A.; Katayama, S.; Hatano, N.; Sugiyama, Y.; Kameshita, I.; Sueyoshi, N. Subcellular distribution of cyclin-dependent kinase-like 5 (CDKL5) is regulated through phosphorylation by dual specificity tyrosine-phosphorylation-regulated kinase 1A (DYRK1A) (2017), Biochem. Biophys. Res. Commun., 482, 239-245 .
[Li 2016] Li, Y.; Jiang, F.; Shi, X.; Liu, X.; Yang, H.; Zhang, Z. Identification and characterization of the cyclin-dependent kinases gene family in silkworm, Bombyx mori (2016), DNA Cell Biol., 35, 13-23 .